3-beta-(2-(diethylamino)ethoxy)androst-5-en-17-one
organism not stated, Comparative Toxicogenomics Database, MeSH C006261

Interactions in context:
- 3-beta-(2-(diethylamino)ethoxy)androst-5-en-17-one results in decreased secretion of [CP protein binds to Copper] (PMID 19007772)
